his-26 (WB:WBGene00001900)
GO-CAM causal activity model. Organism: Caenorhabditis elegans.

Annotated activities:
- his-1 acts in positive regulation of transcription by RNA polymerase II (happens during response to hypoxia; input hsp-16.1) [mutant phenotype: PMID 23229554]